Small molecules in targeted cancer therapy: advances, challenges, and future perspectives
Small molecules in targeted cancer therapy: advances, challenges, and future perspectives. Lei Zhong, et al. Signal Transduct Target Ther. 2021;6:201. PMC8165101, F5

Canonical SMO-dependent hedgehog (HH) signaling pathway. Unliganded PTCH1 prevents the ciliary translocation of SMO effector protein. GLI2 and GLI3 proteins are sequestered in the cytoplasm by SUFU and phosphorylated by protein kinases, thereby preventing HH target-gene transcription. HH ligands binding triggers endocytic internalization of PTCH1, which results in the accumulation and activation of SMO. Active SMO relieves SUFU-mediated inhibition of GLI2 and GLI3. Activator forms of GLI (GLI1A/GLI2A/GLI3A) translocate into the nucleus and initiate the transcription of target genes. Figure created with BioRender.com

Text mining of the figure suggests these Homo sapiens genes: PTCH1, GLI2, GLI3, SUFU, SMO
